Organism: Aspergillus fumigatus (strain ATCC MYA-4609 / CBS 101355 / FGSC A1100 / Af293) (Neosartorya fumigata)

Member: Cytoplasmic tRNA 2-thiolation protein 2, gene ncs2, UniProt Q4WVK2
  Location: Cytoplasm
  Function: Plays a central role in 2-thiolation of mcm(5)S(2)U at tRNA wobble positions of tRNA(Lys), tRNA(Glu) and tRNA(Gln). May act by forming a heterodimer with ncs6 that ligates sulfur from thiocarboxylated urm1 onto the uridine of tRNAs at wobble position. Prior mcm(5) tRNA modification by the elongator complex is required for 2-thiolation. May also be involved in protein urmylation.
  Evidence for the pathway: by sequence model
Member: Adenylyltransferase and sulfurtransferase uba4, gene uba4, UniProt Q4WV19, EC 2.7.7.80, 2.8.1.11
  [molybdopterin-synthase sulfur-carrier protein]-C-terminal Gly-Gly + ATP + H(+) = [molybdopterin-synthase sulfur-carrier protein]-C-terminal Gly-Gly-AMP + diphosphate [RHEA:43616]
  [molybdopterin-synthase sulfur-carrier protein]-C-terminal Gly-Gly-AMP + S-sulfanyl-L-cysteinyl-[cysteine desulfurase] + AH2 = [molybdopterin-synthase sulfur-carrier protein]-C-terminal-Gly-aminoethanethioate + L-cysteinyl-[cysteine desulfurase] + A + AMP + 2 H(+) [RHEA:48612]
  Cofactors: Zn(2+)
  Location: Cytoplasm, cytosol
  Function: Plays a central role in 2-thiolation of mcm(5)S(2)U at tRNA wobble positions of cytosolic tRNA(Lys), tRNA(Glu) and tRNA(Gln). Also essential during biosynthesis of the molybdenum cofactor. Acts by mediating the C-terminal thiocarboxylation of sulfur carriers urm1 and mocs2a. Its N-terminus first activates urm1 and mocs2a as acyl-adenylates (-COAMP), then the persulfide sulfur on the catalytic cysteine is transferred to urm1 and mocs2a to form thiocarboxylation (-COSH) of their C-terminus. The reaction probably involves hydrogen sulfide that is generated from the persulfide intermediate and that acts as a nucleophile towards urm1 and mocs2a. Subsequently, a transient disulfide bond is formed. Does not use thiosulfate as sulfur donor; nfs1 probably acting as a sulfur donor for thiocarboxylation reactions (By similarity).
  Evidence for the pathway: by sequence model

Pathway: 5-methoxycarbonylmethyl-2-thiouridine-tRNA biosynthesis (trna modification) in Aspergillus fumigatus (strain ATCC MYA-4609 / CBS 101355 / FGSC A1100 / Af293) (Neosartorya fumigata).
